Pathway figure: Natural products from traditional medicine as promising agents targeting at different stages of oral biofilm development
Paper: Natural products from traditional medicine as promising agents targeting at different stages of oral biofilm development. Yaqi Chi, et al. Front Microbiol. 2022;13:955459. PMC9411938, F4

Caption: Quorum sensing system in P. aeruginosa and the interference of natural products on quorum sensing system. There are three key pathways in the P. aeruginosa QS system: two LuxI/LuxR-type QS pathways and the pseudomonas quinolone signal (PQS) system, named Las, rhl, and pqs. The synthesis of AI’s 3-oxo-C12-HSL and C4-HSL is modulated by Las and Rhl, which serve as their autoinducers, respectively. In addition, alkyl-4-quinolones (AQs), including PQS and HHQ, are signal molecules in the PQS pathway. Interconnections between the three pathways regulate the activity of the QS system, resulting in changes in cell adhesive proteins, virulence factors, biofilm formation and proteases. Quercetin inhibited LasI, LasR, RhlI, RhlR gene expression and baicalin inhibited Pqs system.
